# N4x-N4y:*-C5a:C8x+C8x-C8x+C8x
KEGG reaction class RC00965 (atom-type changes at the reaction centre, the different atoms and the matched atoms)

Substrate-product pairs:
  Imidazole / N-Acetylimidazole

Reactions:
  Acetyl-CoA + Imidazole <=> CoA + N-Acetylimidazole (R03621)
